Relations of Homo sapiens CDHR4 in Comparative Toxicogenomics Database, through Pathway Commons

CDHR4 is affected by 17beta-estradiol [PMID 31614463]; aflatoxin B1 [PMID 30157460]; aristolochic acid A [PMID 33212167]; butanal [PMID 26079696]; sodium arsenite [PMID 29301061].